EC 1.14.14.43: (methylsulfanyl)alkanaldoxime N-monooxygenase (BRENDA)
Reaction: a 1-(methylsulfanyl)-4-aci-nitroalkane + glutathione = an S-[(1E)-1-(hydroxyimino)-omega-(methylsulfanyl)alkyl]-L-glutathione + H2O
Class: Oxidoreductases > Acting on paired donors, with incorporation or reduction of molecular oxygen > With reduced flavin or flavoprotein as one donor, and incorporation of one atom of oxygen into the other donor
Synonyms: (methylthio)alkanaldoxime N-monooxygenase, CYP83A1, CYP83A1.1, cytochrome P450 CYP83A1, cytochrome P450 monooxygenase 83A1-2
KEGG pathways: Biosynthesis of secondary metabolites; Glucosinolate biosynthesis; Tryptophan metabolism

Protein:
- A0A0A0N462 (isoform CYP83A1.1, presence of four CYP83A1 genes in allotetraploid Brassica juncea); Brassica juncea [Meenu 2015]
- CYP83A1 (C0JSI1), E2GEY3; Brassica rapa subsp. chinensis [Zhu 2012]
- CYP83A1 (P48421); Arabidopsis thaliana [Weis 2014, Bak 2001, Naur 2003]

Substrates and products:
- isoform CYP83A1 catalyzes the initial conversion of aldoximes to thiohydroximates in the synthesis of glucosinolates not derived from tryptophan; Arabidopsis thaliana [Bak 2001]
- (E)-4-hydroxyphenylacetaldoxime + O2 + [reduced NADPH-hemoprotein reductase] -> 1-aci-nitro-2-(4-hydroxyphenyl)-ethane + H2O + [oxidized NADPH-hemoprotein reductase]; Arabidopsis thaliana [Naur 2003]
- (E)-4-hydroxyphenylacetaldoxime + O2 + [reduced NADPH-hemoprotein reductase] -> 1-aci-nitro-2-(4-hydroxyphenyl)-ethane + H2O + [oxidized NADPH-hemoprotein reductase] (product: first step of reaction); Arabidopsis thaliana [Bak 2001]
- (E)-phenylacetaldoxime + O2 + [reduced NADPH-hemoprotein reductase] -> 1-aci-nitro-2-phenylethane + H2O + [oxidized NADPH-hemoprotein reductase]; Arabidopsis thaliana [Naur 2003]
- (E)-phenylacetaldoxime + O2 + [reduced NADPH-hemoprotein reductase] -> 1-aci-nitro-2-phenylethane + H2O + [oxidized NADPH-hemoprotein reductase] (product: first step of reaction); Arabidopsis thaliana [Bak 2001]
- 1-aci-nitro-2-(4-hydroxyphenyl)-ethane + 2-mercaptoethanol -> (Z)-2-hydroxyethyl N-hydroxy-2-(4-hydroxyphenyl)ethanimidothioate + H2O; Arabidopsis thaliana [Bak 2001]
- indole-3-acetaldoxime + O2 + glutathione + [reduced NADPH-hemoprotein reductase] -> 1-aci-nitro-2-indolyl-ethane + H2O + [oxidized NADPH-hemoprotein reductase]; Arabidopsis thaliana [Naur 2003]
- indole-3-acetaldoxime + O2 + glutathione + [reduced NADPH-hemoprotein reductase] -> 1-aci-nitro-2-indolyl-ethane + H2O + [oxidized NADPH-hemoprotein reductase] (indole-3-acetaldoxime is the physiological substrate for isoform CYP83B1 but not for CYP83A1); Arabidopsis thaliana [Bak 2001]

KM:
- 0.15 mM for indole-3-acetaldoxime (pH 8.1, 29°C); Arabidopsis thaliana [Naur 2003]
- 0.15 mM for indole-3-acetaldoxime (pH not specified in the publication, temperature not specified in the publication); Arabidopsis thaliana [Bak 2001]
- 0.156 mM for (E)-4-hydroxyphenylacetaldoxime (pH 8.1, 29°C); Arabidopsis thaliana [Naur 2003]
- 0.556 mM for (E)-phenylacetaldoxime (pH 8.1, 29°C); Arabidopsis thaliana [Naur 2003]

kcat:
- 0.42 s-1 for (E)-phenylacetaldoxime (pH 8.1, 29°C); Arabidopsis thaliana [Naur 2003]
- 0.43 s-1 for (E)-4-hydroxyphenylacetaldoxime (pH 8.1, 29°C); Arabidopsis thaliana [Naur 2003]
- 2.33 s-1 for indole-3-acetaldoxime (pH 8.1, 29°C); Arabidopsis thaliana [Naur 2003]

kcat/KM:
- 0.75 mM-1 s-1 for (E)-phenylacetaldoxime (pH 8.1, 29°C); Arabidopsis thaliana [Naur 2003]
- 15 mM-1 s-1 for indole-3-acetaldoxime (pH 8.1, 29°C); Arabidopsis thaliana [Naur 2003]
- 2.76 mM-1 s-1 for (E)-4-hydroxyphenylacetaldoxime (pH 8.1, 29°C); Arabidopsis thaliana [Naur 2003]

Function:
- physiological function (aliphatic oximes derived from chain-elongated homologs of methionine are efficiently metabolized by isoform CYP83A1, whereas CYP83B1 metabolizes these substrates with very low efficiency. Aromatic oximes derived from phenylalanine, tryptophan, and tyrosine are metabolized by both enzymes, although CYP83B1 has higher affinity for these substrates than CYP83A1); Arabidopsis thaliana [Naur 2003]
- physiological function (ectopic overexpression of CYP83A1 rescues the rnt1-1 phenotype caused by knockout of CYP83B1 and showing a strong auxin excess phenotype); Arabidopsis thaliana [Bak 2001]
- physiological function (ectopic overexpression of isoform CYP83A1.1 in Arabidopsis thaliana. The isoform is involved mainly in the synthesis of C4 aliphatic glucosinolates); Brassica juncea [Meenu 2015]
- physiological function (loss of CYP83A1 function leads to dramatically reduced parasitic growth of the biotrophic powdery mildew fungus Erysiphe cruciferarum on Arabidopsis thaliana. The CYP83A1 mutants support less well the germination and appressorium formation of Erysiphe cruciferarum on the leaf surface and post-penetration conidiophore formation by the fungus. The mutants also lack very-long-chain aldehydes on their leaf surface. When chemically complemented with the C26 aldehyde n-hexacosanal, the mutants can again support appressorium formation. The mutants further accumulate 5-methylthiopentanaldoxime, the potentially toxic substrate of CYP83A1); Arabidopsis thaliana [Weis 2014]

Expression:
- down-regulated (reduced transcript abundance in response to the exogenously treated salicylic acid, iodoacetic acid, abscisic acid, 1-aminocyclopropane carboxylate); Brassica juncea [Meenu 2015]

Source tissue:
- CYP83A1 genes are ubiquitously expressed. Higher levels of expression are observed in seedling, silique, stem, and leaf, compared to root and flower; Brassica juncea [Meenu 2015]
- leaf (high expression level); Brassica rapa subsp. chinensis [Zhu 2012]
- petiole (lower expression level than in leaf); Brassica rapa subsp. chinensis [Zhu 2012]
- root (lower expression level than in leaf); Brassica rapa subsp. chinensis [Zhu 2012]

Cloning:
- expression in Saccharomyces cerevisiae; Arabidopsis thaliana [Bak 2001, Naur 2003]

Application:
- agriculture (loss of CYP83A1 function leads to dramatically reduced parasitic growth of the biotrophic powdery mildew fungus Erysiphe cruciferarum on Arabidopsis thaliana); Arabidopsis thaliana [Weis 2014]

Names used:
- CYP83A1; Brassica rapa subsp. chinensis, Arabidopsis thaliana [Zhu 2012, Weis 2014, Bak 2001, Naur 2003]
- CYP83A1.1; Brassica juncea [Meenu 2015]
- cytochrome P450 CYP83A1; Brassica rapa subsp. chinensis [Zhu 2012]
- cytochrome P450 monooxygenase 83A1-2; Brassica rapa subsp. chinensis [Zhu 2012]

References:
[Zhu 2012] Zhu, B.; Wang, Z.; Yang, J.; Zhu, Z.; Wang, H. Isolation and expression of glucosinolate synthesis genes CYP83A1 and CYP83B1 in Pak Choi (Brassica rapa L. ssp. chinensis var. communis (N. Tsen & S.H. Lee) Hanelt) (2012), Int. J. Mol. Sci., 13, 5832-5843.
[Weis 2014] Weis, C.; Hildebrandt, U.; Hoffmann, T.; Hemetsberger, C.; Pfeilmeier, S.; Koenig, C.; Schwab, W.; Eichmann, R.; Hueckelhoven, R. CYP83A1 is required for metabolic compatibility of Arabidopsis with the adapted powdery mildew fungus Erysiphe cruciferarum (2014), New Phytol., 202, 1310-1319.
[Bak 2001] Bak, S.; Feyereisen, R. The involvement of two p450 enzymes, CYP83B1 and CYP83A1, in auxin homeostasis and glucosinolate biosynthesis (2001), Plant Physiol., 127, 108-118.
[Naur 2003] Naur, P.; Petersen, B.L.; Mikkelsen, M.D.; Bak, S.; Rasmussen, H.; Olsen, C.E.; Halkier, B.A. CYP83A1 and CYP83B1, two nonredundant cytochrome P450 enzymes metabolizing oximes in the biosynthesis of glucosinolates in Arabidopsis (2003), Plant Physiol., 133, 63-72.
[Meenu 2015] Meenu, R.; Augustine, R.; Majee, M.; Pradhan, A.K.; Bisht, N.C. Genomic origin, expression differentiation and regulation of multiple genes encoding CYP83A1, a key enzyme for core glucosinolate biosynthesis, from the allotetraploid Brassica juncea (2015), Planta, 241, 651-665.